Organism: Doritaenopsis sp. (Moth orchid)

Sub-pathway: ethylene from S-adenosyl-L-methionine
Step 2 of 2: 1-aminocyclopropane-1-carboxylate oxidase 1, gene ACO1, UniProt P31238, EC 1.14.17.4
  1-aminocyclopropane-1-carboxylate + L-ascorbate + O2 = ethene + L-dehydroascorbate + hydrogen cyanide + CO2 + 2 H2O [RHEA:23640]
  Cofactors: Fe cation
Step 2 of 2: 1-aminocyclopropane-1-carboxylate oxidase 2, gene ACO2, UniProt Q39705, EC 1.14.17.4
  1-aminocyclopropane-1-carboxylate + L-ascorbate + O2 = ethene + L-dehydroascorbate + hydrogen cyanide + CO2 + 2 H2O [RHEA:23640]
  Cofactors: Fe cation

Pathway: ethylene biosynthesis via S-adenosyl-L-methionine (alkene biosynthesis) in Doritaenopsis sp. (Moth orchid).
